Model of the sulfur amino acids biosynthesis regulation in C
The regulation of the sulfur amino acid biosynthetic pathway in Cryptococcus neoformans: the relationship of Cys3, Calcineurin, and Gpp2 phosphatases. Amanda Teixeira de Melo, et al. Sci Rep. 2019;9:11923. PMC6695392, F8

Model of the sulfur amino acids biosynthesis regulation in C. neoformans.

Automatic matches of the figure's words to Homo sapiens gene names (unchecked): CNA1
